Organism: Homo sapiens
Source: HGNC, mainclass

Members (19):
- CFAP298, CFAP300, DAW1, DNAAF1, DNAAF10, DNAAF11, DNAAF19, DNAAF2, DNAAF3, DNAAF4, DNAAF5, DNAAF6, DNAAF8, DNAAF9, LRRC56, PIH1D1, PIH1D2, SPAG1, ZMYND10

Category: Axonemal dynein assembly factors